Organism: Staphylococcus saprophyticus subsp. saprophyticus (strain ATCC 15305 / DSM 20229 / NCIMB 8711 / NCTC 7292 / S-41)

Member: Galactokinase, gene galK (SSP0629), UniProt Q49ZK2, EC 2.7.1.6
  alpha-D-galactose + ATP = alpha-D-galactose 1-phosphate + ADP + H(+) [RHEA:13553]
  Location: Cytoplasm
  Evidence for the pathway: by sequence model
Member: Galactose-1-phosphate uridylyltransferase, gene galT (SSP0631), UniProt Q49ZK0, EC 2.7.7.12
  alpha-D-galactose 1-phosphate + UDP-alpha-D-glucose = alpha-D-glucose 1-phosphate + UDP-alpha-D-galactose [RHEA:13989]
  Location: Cytoplasm
  Evidence for the pathway: by sequence model

Pathway: galactose metabolism (carbohydrate metabolism) in Staphylococcus saprophyticus subsp. saprophyticus (strain ATCC 15305 / DSM 20229 / NCIMB 8711 / NCTC 7292 / S-41).
